Flavonol profiling with eleven tomato organs and tissues reveals pollen-specific compounds
Tomato pollen tube growth requires flavonol glycosylation. Doosan Shin, et al. Plant Physiol. 2025 Nov;199(3). PMC12611259, F1

Flavonol profiling with eleven tomato organs and tissues reveals pollen-specific compounds. A) Representative HPLC chromatograms of methanolic extracts from eleven tomato organs and tissues, together with authentic standards of 4 3-O-glucosylated flavonols (K3, K4, Q3, and Q4) and 2 flavonol 3-O-galactosides (K1 and Q1). The pollen extract shown in the chromatogram was extracted in 50% methanol at a concentration approximately 6.2 times more diluted compared to other organs. Peak 1 is highly accumulated in pollen grains, while no peak 1 was detected in the rest of samples. Peak 1 characterized as K2 (kaempferol 3-O-glucosyl(1 → 2)galactoside) in Supplementary Fig. S1. Chlorogenic acid, a caffoylquinate, are marked in the chromatograms. B) Quantification of 3 major flavonol glycosides (K2, K4 and Q4) across different tomato organs detected with HPLC. The data presented are the mean concentrations of flavonol glycosides normalized to fresh weight (FW) (pmol mg⁻1 FW) and their standard deviations (n = 4). Each data point is represented by a circle on the bar graph. Compounds that were below the detection limit in certain organs are marked as not detected (n.d.). C) Simplified biosynthetic pathway of flavonol glycosides in tomato. Flavonol biosynthesis begins with the conversion of phenylalanine into dihydroflavonols, mediated by several enzymatic steps. Dihydroflavonols are then converted to flavonols (kaempferol and quercetin) by flavonol synthase (FLS). Kaempferol (K) and quercetin (Q) undergo glycosylation by flavonol 3-O-glycosyltransferases (F3GT), leading to the production of initial glycosylated intermediates, such as kaempferol 3-O-galactoside (K-gal; K1), kaempferol 3-O-glucoside (K-glu; K3), quercetin 3-O-galactoside (Q-gal; Q1), and quercetin 3-O-glucoside (Q-glu; Q3). These intermediates are further modified by flavonol 3-O-glycoside: glycosyltransferases (F3GGT), generating secondary glycosides, including kaempferol 3-O-glucosyl(1 → 2)galactoside (K-gal-glu; K2), kaempferol 3-O-rhamnosyl(1 → 6)glucoside (K-glu-rha; K4), quercetin 3-O-glucosyl(1 → 2)galactoside (Q-gal-glu; Q2), and quercetin 3-O-rhamnosyl(1 → 6)glucoside (Q-glu-rha; Q4). Abbreviations used in chemical structures are K, kaempferol; Q, quercetin; gal, galactose; glu, glucose; rha, rhamnose
